An enzyme

[Reaction]
S-(2E,6E)-farnesyl-L-cysteine + O2 + H2O = (2E,6E)-farnesal + L-cysteine + H2O2

[Reactions in KEGG]
Farnesylcysteine + Oxygen + H2O <=> 2-trans,6-trans-Farnesal + L-Cysteine + Hydrogen peroxide (R09562)

[Substrates]
S-(2E,6E)-farnesyl-L-cysteine; O2; H2O

[Products]
(2E,6E)-farnesal; L-cysteine; H2O2

[Pathways]
Terpenoid backbone biosynthesis (map00900)
Biosynthesis of secondary metabolites (map01110)

Name of this enzyme: farnesylcysteine lyase
EC 1.8.3.6
Class: Oxidoreductases > Acting on a sulfur group of donors > With oxygen as acceptor
Systematic name: S-(2E,6E)-farnesyl-L-cysteine oxidase
Also called: FC lyase; FCLY

[Comment]
A flavoprotein (FAD). In contrast to mammalian EC 1.8.3.5 (prenylcysteine oxidase) the farnesylcysteine lyase from Arabidopsis is specific for S-farnesyl-L-cysteine and shows no activity with S-geranylgeranyl-L-cysteine.

[Orthologs]
prenylcysteine oxidase / farnesylcysteine lyase (PCYOX1, FCLY, K05906): human PCYOX1; Arabidopsis FCLY

[History]
EC 1.8.3.6 created 2011

[References]
Huizinga DH et al. Farnesylcysteine lyase is involved in negative regulation of abscisic acid signaling in Arabidopsis. Mol Plant 3:143-55 (2010) PMID:19969520
Crowell DN et al. Arabidopsis thaliana plants possess a specific farnesylcysteine lyase that is involved in detoxification and recycling of farnesylcysteine. Plant J 50:839-47 (2007) PMID:17425716
